Phosphoglycerolipid metabolism in Phaeodactylum tricornutum CCAP 1055/1 (part 3 of 5)
Subsystem of iLB1027_lipid, a genome-scale metabolic model of Phaeodactylum tricornutum CCAP 1055/1. It holds 628 reactions and 32 genes.

reaction | equation | compartment | EC | gene rule | PMID
AGPATCOA_DHA_HDE_c: 1-4,7,10,13,16,19-Docosahexaenoyl-sn-glycerol-3-phosphate O-acyltransferase (C16:1(9Z)) (CoA Substrate) | 1-4,7,10,13,16,19-Docosahexaenoyl-sn-glycerol-3-phosphate + Hexadecenoyl-CoA (n-C16:1CoA) => CoA + 1-4,7,10,13,16,19-docosahexaenoyl-2-9-hexadecenoyl-sn-glycerol-3-phosphate | cytosol | - | PHATRDRAFT_42446 or PHATRDRAFT_54974 | -
PAPA_DHA_HDE_c: Phosphatidate phosphatase (22:6(4Z,7Z,10Z,13Z,16Z,19Z)/16:1(9Z)) | H2O + 1-4,7,10,13,16,19-docosahexaenoyl-2-9-hexadecenoyl-sn-glycerol-3-phosphate => 1,2-Diacyl-sn-glycerol(22:6(4Z,7Z,10Z,13Z,16Z,19Z)/16:1(9Z)) + Phosphate | cytosol | - | PHATRDRAFT_43773 or PHATRDRAFT_39949 or PHATRDRAFT_40261 | -
CHOPT_DHA_HDE_c: CDP-choline: diacylglycerol choline phosphotransferase (22:6(4Z,7Z,10Z,13Z,16Z,19Z)/16:1(9Z)) | 1,2-Diacyl-sn-glycerol(22:6(4Z,7Z,10Z,13Z,16Z,19Z)/16:1(9Z)) + CDPcholine => CMP + H+ + Phosphatidylcholine(22:6(4Z,7Z,10Z,13Z,16Z,19Z)/16:1(9Z)) | cytosol | - | PHATRDRAFT_37086 or PHATRDRAFT_33864 | -
DAGK_DHA_HDE_c: Diacylglycerol kinase(22:6(4Z,7Z,10Z,13Z,16Z,19Z)/16:1(9Z)) | 1,2-Diacyl-sn-glycerol(22:6(4Z,7Z,10Z,13Z,16Z,19Z)/16:1(9Z)) + ATP => ADP + H+ + 1-4,7,10,13,16,19-docosahexaenoyl-2-9-hexadecenoyl-sn-glycerol-3-phosphate | cytosol | - | PHATRDRAFT_14202 | -
ETHAPT_DHA_HDE_c: CDP-ethanolamine: diacylglycerol ethanolamine phosphotransferase (22:6(4Z,7Z,10Z,13Z,16Z,19Z)/16:1(9Z)) | 1,2-Diacyl-sn-glycerol(22:6(4Z,7Z,10Z,13Z,16Z,19Z)/16:1(9Z)) + CDPethanolamine => CMP + H+ + Phosphatidylethanolamine(22:6(4Z,7Z,10Z,13Z,16Z,19Z)/16:1(9Z)) | cytosol | - | PHATRDRAFT_37086 or PHATRDRAFT_33864 | -
AGPATCOA_DHA_STC_c: 1-4,7,10,13,16,19-Docosahexaenoyl-sn-glycerol-3-phosphate O-acyltransferase (C18:0) (CoA Substrate) | 1-4,7,10,13,16,19-Docosahexaenoyl-sn-glycerol-3-phosphate + Octadecanoyl-coa => CoA + 1-4,7,10,13,16,19-docosahexaenoyl-2-octadecanoyl-sn-glycerol-3-phosphate | cytosol | - | PHATRDRAFT_42446 or PHATRDRAFT_54974 | -
PAPA_DHA_STC_c: Phosphatidate phosphatase (22:6(4Z,7Z,10Z,13Z,16Z,19Z)/18:0) | H2O + 1-4,7,10,13,16,19-docosahexaenoyl-2-octadecanoyl-sn-glycerol-3-phosphate => 1,2-Diacyl-sn-glycerol(22:6(4Z,7Z,10Z,13Z,16Z,19Z)/18:0) + Phosphate | cytosol | - | PHATRDRAFT_43773 or PHATRDRAFT_39949 or PHATRDRAFT_40261 | -
CHOPT_DHA_STC_c: CDP-choline: diacylglycerol choline phosphotransferase (22:6(4Z,7Z,10Z,13Z,16Z,19Z)/18:0) | 1,2-Diacyl-sn-glycerol(22:6(4Z,7Z,10Z,13Z,16Z,19Z)/18:0) + CDPcholine => CMP + H+ + Phosphatidylcholine(22:6(4Z,7Z,10Z,13Z,16Z,19Z)/18:0) | cytosol | - | PHATRDRAFT_37086 or PHATRDRAFT_33864 | -
DAGK_DHA_STC_c: Diacylglycerol kinase(22:6(4Z,7Z,10Z,13Z,16Z,19Z)/18:0) | 1,2-Diacyl-sn-glycerol(22:6(4Z,7Z,10Z,13Z,16Z,19Z)/18:0) + ATP => ADP + H+ + 1-4,7,10,13,16,19-docosahexaenoyl-2-octadecanoyl-sn-glycerol-3-phosphate | cytosol | - | PHATRDRAFT_14202 | -
ETHAPT_DHA_STC_c: CDP-ethanolamine: diacylglycerol ethanolamine phosphotransferase (22:6(4Z,7Z,10Z,13Z,16Z,19Z)/18:0) | 1,2-Diacyl-sn-glycerol(22:6(4Z,7Z,10Z,13Z,16Z,19Z)/18:0) + CDPethanolamine => CMP + H+ + Phosphatidylethanolamine(22:6(4Z,7Z,10Z,13Z,16Z,19Z)/18:0) | cytosol | - | PHATRDRAFT_37086 or PHATRDRAFT_33864 | -
AGPATCOA_DHA_OLE_c: 1-4,7,10,13,16,19-Docosahexaenoyl-sn-glycerol-3-phosphate O-acyltransferase (C18:1(9Z)) (CoA Substrate) | 1-4,7,10,13,16,19-Docosahexaenoyl-sn-glycerol-3-phosphate + Octadecenoyl-CoA (n-C18:1CoA) => CoA + 1-4,7,10,13,16,19-docosahexaenoyl-2-9-octadecenoyl-sn-glycerol-3-phosphate | cytosol | - | PHATRDRAFT_42446 or PHATRDRAFT_54974 | -
PAPA_DHA_OLE_c: Phosphatidate phosphatase (22:6(4Z,7Z,10Z,13Z,16Z,19Z)/18:1(9Z)) | H2O + 1-4,7,10,13,16,19-docosahexaenoyl-2-9-octadecenoyl-sn-glycerol-3-phosphate => 1,2-Diacyl-sn-glycerol(22:6(4Z,7Z,10Z,13Z,16Z,19Z)/18:1(9Z)) + Phosphate | cytosol | - | PHATRDRAFT_43773 or PHATRDRAFT_39949 or PHATRDRAFT_40261 | -
CHOPT_DHA_OLE_c: CDP-choline: diacylglycerol choline phosphotransferase (22:6(4Z,7Z,10Z,13Z,16Z,19Z)/18:1(9Z)) | 1,2-Diacyl-sn-glycerol(22:6(4Z,7Z,10Z,13Z,16Z,19Z)/18:1(9Z)) + CDPcholine => CMP + H+ + Phosphatidylcholine(22:6(4Z,7Z,10Z,13Z,16Z,19Z)/18:1(9Z)) | cytosol | - | PHATRDRAFT_37086 or PHATRDRAFT_33864 | -
DAGK_DHA_OLE_c: Diacylglycerol kinase(22:6(4Z,7Z,10Z,13Z,16Z,19Z)/18:1(9Z)) | 1,2-Diacyl-sn-glycerol(22:6(4Z,7Z,10Z,13Z,16Z,19Z)/18:1(9Z)) + ATP => ADP + H+ + 1-4,7,10,13,16,19-docosahexaenoyl-2-9-octadecenoyl-sn-glycerol-3-phosphate | cytosol | - | PHATRDRAFT_14202 | -
ETHAPT_DHA_OLE_c: CDP-ethanolamine: diacylglycerol ethanolamine phosphotransferase (22:6(4Z,7Z,10Z,13Z,16Z,19Z)/18:1(9Z)) | 1,2-Diacyl-sn-glycerol(22:6(4Z,7Z,10Z,13Z,16Z,19Z)/18:1(9Z)) + CDPethanolamine => CMP + H+ + Phosphatidylethanolamine(22:6(4Z,7Z,10Z,13Z,16Z,19Z)/18:1(9Z)) | cytosol | - | PHATRDRAFT_37086 or PHATRDRAFT_33864 | -
AGPATCOA_DHA_EPA_c: 1-4,7,10,13,16,19-Docosahexaenoyl-sn-glycerol-3-phosphate O-acyltransferase (C20:5(5Z,8Z,11Z,14Z,17Z)) (CoA Substrate) | 1-4,7,10,13,16,19-Docosahexaenoyl-sn-glycerol-3-phosphate + Timnodonyl coenzyme A => CoA + 1-4,7,10,13,16,19-docosahexaenoyl-2-5,8,11,14,17-eicosapentaenoyl-sn-glycerol-3-phosphate | cytosol | - | PHATRDRAFT_42446 or PHATRDRAFT_54974 | -
PAPA_DHA_EPA_c: Phosphatidate phosphatase (22:6(4Z,7Z,10Z,13Z,16Z,19Z)/20:5(5Z,8Z,11Z,14Z,17Z)) | H2O + 1-4,7,10,13,16,19-docosahexaenoyl-2-5,8,11,14,17-eicosapentaenoyl-sn-glycerol-3-phosphate => 1,2-Diacyl-sn-glycerol(22:6(4Z,7Z,10Z,13Z,16Z,19Z)/20:5(5Z,8Z,11Z,14Z,17Z)) + Phosphate | cytosol | - | PHATRDRAFT_43773 or PHATRDRAFT_39949 or PHATRDRAFT_40261 | -
CHOPT_DHA_EPA_c: CDP-choline: diacylglycerol choline phosphotransferase (22:6(4Z,7Z,10Z,13Z,16Z,19Z)/20:5(5Z,8Z,11Z,14Z,17Z)) | 1,2-Diacyl-sn-glycerol(22:6(4Z,7Z,10Z,13Z,16Z,19Z)/20:5(5Z,8Z,11Z,14Z,17Z)) + CDPcholine => CMP + H+ + Phosphatidylcholine(22:6(4Z,7Z,10Z,13Z,16Z,19Z)/20:5(5Z,8Z,11Z,14Z,17Z)) | cytosol | - | PHATRDRAFT_37086 or PHATRDRAFT_33864 | -
DAGK_DHA_EPA_c: Diacylglycerol kinase(22:6(4Z,7Z,10Z,13Z,16Z,19Z)/20:5(5Z,8Z,11Z,14Z,17Z)) | 1,2-Diacyl-sn-glycerol(22:6(4Z,7Z,10Z,13Z,16Z,19Z)/20:5(5Z,8Z,11Z,14Z,17Z)) + ATP => ADP + H+ + 1-4,7,10,13,16,19-docosahexaenoyl-2-5,8,11,14,17-eicosapentaenoyl-sn-glycerol-3-phosphate | cytosol | - | PHATRDRAFT_14202 | -
ETHAPT_DHA_EPA_c: CDP-ethanolamine: diacylglycerol ethanolamine phosphotransferase (22:6(4Z,7Z,10Z,13Z,16Z,19Z)/20:5(5Z,8Z,11Z,14Z,17Z)) | 1,2-Diacyl-sn-glycerol(22:6(4Z,7Z,10Z,13Z,16Z,19Z)/20:5(5Z,8Z,11Z,14Z,17Z)) + CDPethanolamine => CMP + H+ + Phosphatidylethanolamine(22:6(4Z,7Z,10Z,13Z,16Z,19Z)/20:5(5Z,8Z,11Z,14Z,17Z)) | cytosol | - | PHATRDRAFT_37086 or PHATRDRAFT_33864 | -
AGPATCOA_DHA_DHA_c: 1-4,7,10,13,16,19-Docosahexaenoyl-sn-glycerol-3-phosphate O-acyltransferase (C22:6(4Z,7Z,10Z,13Z,16Z,19Z)) (CoA Substrate) | 1-4,7,10,13,16,19-Docosahexaenoyl-sn-glycerol-3-phosphate + Cervonyl coenzyme A => CoA + 1-4,7,10,13,16,19-docosahexaenoyl-2-4,7,10,13,16,19-docosahexaenoyl-sn-glycerol-3-phosphate | cytosol | - | PHATRDRAFT_42446 or PHATRDRAFT_54974 | -
PAPA_DHA_DHA_c: Phosphatidate phosphatase (22:6(4Z,7Z,10Z,13Z,16Z,19Z)/22:6(4Z,7Z,10Z,13Z,16Z,19Z)) | H2O + 1-4,7,10,13,16,19-docosahexaenoyl-2-4,7,10,13,16,19-docosahexaenoyl-sn-glycerol-3-phosphate => 1,2-Diacyl-sn-glycerol(22:6(4Z,7Z,10Z,13Z,16Z,19Z)/22:6(4Z,7Z,10Z,13Z,16Z,19Z)) + Phosphate | cytosol | - | PHATRDRAFT_43773 or PHATRDRAFT_39949 or PHATRDRAFT_40261 | -
CHOPT_DHA_DHA_c: CDP-choline: diacylglycerol choline phosphotransferase (22:6(4Z,7Z,10Z,13Z,16Z,19Z)/22:6(4Z,7Z,10Z,13Z,16Z,19Z)) | 1,2-Diacyl-sn-glycerol(22:6(4Z,7Z,10Z,13Z,16Z,19Z)/22:6(4Z,7Z,10Z,13Z,16Z,19Z)) + CDPcholine => CMP + H+ + Phosphatidylcholine(22:6(4Z,7Z,10Z,13Z,16Z,19Z)/22:6(4Z,7Z,10Z,13Z,16Z,19Z)) | cytosol | - | PHATRDRAFT_37086 or PHATRDRAFT_33864 | -
DAGK_DHA_DHA_c: Diacylglycerol kinase(22:6(4Z,7Z,10Z,13Z,16Z,19Z)/22:6(4Z,7Z,10Z,13Z,16Z,19Z)) | 1,2-Diacyl-sn-glycerol(22:6(4Z,7Z,10Z,13Z,16Z,19Z)/22:6(4Z,7Z,10Z,13Z,16Z,19Z)) + ATP => ADP + H+ + 1-4,7,10,13,16,19-docosahexaenoyl-2-4,7,10,13,16,19-docosahexaenoyl-sn-glycerol-3-phosphate | cytosol | - | PHATRDRAFT_14202 | -
ETHAPT_DHA_DHA_c: CDP-ethanolamine: diacylglycerol ethanolamine phosphotransferase (22:6(4Z,7Z,10Z,13Z,16Z,19Z)/22:6(4Z,7Z,10Z,13Z,16Z,19Z)) | 1,2-Diacyl-sn-glycerol(22:6(4Z,7Z,10Z,13Z,16Z,19Z)/22:6(4Z,7Z,10Z,13Z,16Z,19Z)) + CDPethanolamine => CMP + H+ + Phosphatidylethanolamine(22:6(4Z,7Z,10Z,13Z,16Z,19Z)/22:6(4Z,7Z,10Z,13Z,16Z,19Z)) | cytosol | - | PHATRDRAFT_37086 or PHATRDRAFT_33864 | -
G3PAT182_9_12_c: Glycerol-3-phosphate: acyl-coa acyltransferase C18:2(9Z,12Z) | Glycerol 3-phosphate + Linoleic coenzyme A => 1-octadec-9-12-dienoyl-sn-glycerol 3-phosphate + CoA | cytosol | - | GPT1 | -
AGPATCOA_LNA_LNA_c: 1-(9Z,12Z)-octadecadienoyl-sn-glycerol-3-phosphate O-acyltransferase (18:2(9Z,12Z)) (CoA Substrate) | 1-octadec-9-12-dienoyl-sn-glycerol 3-phosphate + Linoleic coenzyme A => CoA + 1,2-dioctadec-9-12-dienoyl-sn-glycerol 3-phosphate | cytosol | - | PHATRDRAFT_42446 or PHATRDRAFT_54974 | -
PAPA182_9_12: Phosphatidate phosphatase (n-C18 2) | H2O + 1,2-dioctadec-9-12-dienoyl-sn-glycerol 3-phosphate => 1,2-Diacyl-sn-glycerol (dioctadec-9-12-dienoyl, n-C18 2) + Phosphate | cytosol | - | PHATRDRAFT_43773 or PHATRDRAFT_39949 or PHATRDRAFT_40261 | -
DAGK_LNA_LNA_c: Diacylglycerol kinase(18:2(9Z,12Z)/18:2(9Z,12Z)) | 1,2-Diacyl-sn-glycerol (dioctadec-9-12-dienoyl, n-C18 2) + ATP => ADP + H+ + 1,2-dioctadec-9-12-dienoyl-sn-glycerol 3-phosphate | cytosol | - | PHATRDRAFT_14202 | -
CDPDAGS_LNA_LNA_c: CDP-diacylglycerol synthase(18:2(9Z,12Z)/18:2(9Z,12Z)) | CTP + H+ + 1,2-dioctadec-9-12-dienoyl-sn-glycerol 3-phosphate => CDP-1,2-diacyl-sn-glycerol(18:2(9Z,12Z)/18:2(9Z,12Z)) + Diphosphate | cytosol | - | PHATRDRAFT_draft559 or PHATRDRAFT_47250 | -
CDIPT_LNA_LNA_c: CDP-diacylglycerol: myo-inositol 3-phosphatidyl transferase (18:2(9Z,12Z)/18:2(9Z,12Z)) | CDP-1,2-diacyl-sn-glycerol(18:2(9Z,12Z)/18:2(9Z,12Z)) + Myo-Inositol => CMP + H+ + Phosphatidylinositol(18:2(9Z,12Z)/18:2(9Z,12Z)) | cytosol | - | PHATRDRAFT_43010 | -
ETHAPT_LNA_LNA_c: CDP-ethanolamine: diacylglycerol ethanolamine phosphotransferase (18:2(9Z,12Z)/18:2(9Z,12Z)) | 1,2-Diacyl-sn-glycerol (dioctadec-9-12-dienoyl, n-C18 2) + CDPethanolamine => CMP + H+ + Phosphatidylethanolamine(18:2(9Z,12Z)/18:2(9Z,12Z)) | cytosol | - | PHATRDRAFT_37086 or PHATRDRAFT_33864 | -
CHOPT_LNA_LNA_c: CDP-choline: diacylglycerol choline phosphotransferase (18:2(9Z,12Z)/18:2(9Z,12Z)) | 1,2-Diacyl-sn-glycerol (dioctadec-9-12-dienoyl, n-C18 2) + CDPcholine => CMP + H+ + Phosphatidylcholine(18:2(9Z,12Z)/18:2(9Z,12Z)) | cytosol | - | PHATRDRAFT_37086 or PHATRDRAFT_33864 | -
G3PD1: Glycerol-3-phosphate dehydrogenase (NAD) | Dihydroxyacetone phosphate + H+ + NADH <=> Glycerol 3-phosphate + NAD+ | chloroplast | 1.1.1.8, 1.1.1.94 | PHATRDRAFT_bd1880 or PHATRDRAFT_8975 | -
PGPS_HDE_PALM_h: Phosphatidylglycerol phosphate synthetase (16:1(9Z)/16:0) chloroplast | CDP-1,2-diacyl-sn-glycerol(16:1(9Z)/16:0) + Glycerol 3-phosphate => CMP + H+ + Phosphatidylglycerophosphate(16:1(9Z)/16:0) | chloroplast | - | PHATRDRAFT_8663 | -
PGPP_HDE_PALM_h: Phosphatidylglycerol phosphate phosphatase (16:1(9Z)/16:0) chloroplast | H2O + Phosphatidylglycerophosphate(16:1(9Z)/16:0) => Phosphatidylglycerol(16:1(9Z)/16:0) + Phosphate | chloroplast | - | - | -
PGD3TDS_HDE_HDE3T_h: Phosphatidylglycerol sn-2 palmitoyl delta 3 desaturase (16:1(9Z)/16:1(3E)) chloroplast | 2 Reduced ferredoxin + 2 H+ + O2 + Phosphatidylglycerol(16:1(9Z)/16:0) => 2 Oxidized ferredoxin + 2 H2O + Phosphatidylglycerol(16:1(9Z)/16:1(3E)) | chloroplast | - | PHATRDRAFT_5271 | -
PGPS_OLE_PALM_h: Phosphatidylglycerol phosphate synthetase (18:1(9Z)/16:0) chloroplast | CDP-1-(11Z)-octadecenoyl,2-hexadecanoyl-sn-glycerol + Glycerol 3-phosphate => CMP + H+ + Phosphatidylglycerophosphate (1-(9Z)-octadecenoyl,2-hexadecanoyl, 18:1(9Z)/16:0) | chloroplast | - | PHATRDRAFT_8663 | -
PGPP_OLE_PALM_h: Phosphatidylglycerol phosphate phosphatase (18:1(9Z)/16:0) chloroplast | H2O + Phosphatidylglycerophosphate (1-(9Z)-octadecenoyl,2-hexadecanoyl, 18:1(9Z)/16:0) => Phosphatidylglycerol (1-(9Z)-octadecenoyl,2-hexadecanoyl, 18:1(9Z)/16:0) + Phosphate | chloroplast | - | - | -
PGD3TDS_OLE_HDE3T_h: Phosphatidylglycerol sn-2 palmitoyl delta 3 desaturase (18:1(9Z)/16:1(3E)) chloroplast | 2 Reduced ferredoxin + 2 H+ + O2 + Phosphatidylglycerol (1-(9Z)-octadecenoyl,2-hexadecanoyl, 18:1(9Z)/16:0) => 2 Oxidized ferredoxin + 2 H2O + Phosphatidylglycerol (1-(9Z)-octadecenoyl,2-(3E)-hexadecenoyl, 18:1(9Z)/16:1(3E)) | chloroplast | - | PHATRDRAFT_5271 | -
PGPS_EPA_PALM_h: Phosphatidylglycerol phosphate synthetase (20:5(5Z,8Z,11Z,14Z,17Z)/16:0) chloroplast | CDP-1,2-diacyl-sn-glycerol(20:5(5Z,8Z,11Z,14Z,17Z)/16:0) + Glycerol 3-phosphate => CMP + H+ + Phosphatidylglycerophosphate(20:5(5Z,8Z,11Z,14Z,17Z)/16:0) | chloroplast | - | PHATRDRAFT_8663 | -
PGPP_EPA_PALM_h: Phosphatidylglycerol phosphate phosphatase (20:5(5Z,8Z,11Z,14Z,17Z)/16:0) chloroplast | H2O + Phosphatidylglycerophosphate(20:5(5Z,8Z,11Z,14Z,17Z)/16:0) => Phosphatidylglycerol(20:5(5Z,8Z,11Z,14Z,17Z)/16:0) + Phosphate | chloroplast | - | - | -
PGD3TDS_EPA_HDE3T_h: Phosphatidylglycerol sn-2 palmitoyl delta 3 desaturase (20:5(5Z,8Z,11Z,14Z,17Z)/16:1(3E)) chloroplast | 2 Reduced ferredoxin + 2 H+ + O2 + Phosphatidylglycerol(20:5(5Z,8Z,11Z,14Z,17Z)/16:0) => 2 Oxidized ferredoxin + 2 H2O + Phosphatidylglycerol(20:5(5Z,8Z,11Z,14Z,17Z)/16:1(3E)) | chloroplast | - | PHATRDRAFT_5271 | -
UDPSQS_h: UDP-sulfoquinovose synthase | H+ + Sulfite + UDPglucose => H2O + UDP-6-sulfoquinovose | chloroplast | 3.13.1.1 | PHATRDRAFT_21201 | -
LPCAT_STC_DHA_sn2_c: 2-lysophosphatidylcholine O-acyl transferase (18:0/22:6(4Z,7Z,10Z,13Z,16Z,19Z)) | 1-18:0-2-lysophosphatidylcholine + Cervonyl coenzyme A => CoA + Phosphatidylcholine(18:0/22:6(4Z,7Z,10Z,13Z,16Z,19Z)) | cytosol | - | PHATRDRAFT_20460 | -
LPCAT_MYRS_MYRS_sn2_c: 2-lysophosphatidylcholine O-acyl transferase (14:0/14:0) | 1-14:0-2-lysophosphatidylcholine + Tetradecanoyl-CoA (n-C14:0CoA) => CoA + Phosphatidylcholine(14:0/14:0) | cytosol | - | PHATRDRAFT_20460 | -
LPCAT_MYRS_PALM_sn2_c: 2-lysophosphatidylcholine O-acyl transferase (14:0/16:0) | 1-14:0-2-lysophosphatidylcholine + Palmitoyl-CoA (n-C16:0CoA) => CoA + Phosphatidylcholine(14:0/16:0) | cytosol | - | PHATRDRAFT_20460 | -
LPCAT_MYRS_HDE_sn2_c: 2-lysophosphatidylcholine O-acyl transferase (14:0/16:1(9Z)) | 1-14:0-2-lysophosphatidylcholine + Hexadecenoyl-CoA (n-C16:1CoA) => CoA + Phosphatidylcholine(14:0/16:1(9Z)) | cytosol | - | PHATRDRAFT_20460 | -
LPCAT_MYRS_STC_sn2_c: 2-lysophosphatidylcholine O-acyl transferase (14:0/18:0) | 1-14:0-2-lysophosphatidylcholine + Octadecanoyl-coa => CoA + Phosphatidylcholine(14:0/18:0) | cytosol | - | PHATRDRAFT_20460 | -
LPCAT_MYRS_OLE_sn2_c: 2-lysophosphatidylcholine O-acyl transferase (14:0/18:1(9Z)) | 1-14:0-2-lysophosphatidylcholine + Octadecenoyl-CoA (n-C18:1CoA) => CoA + Phosphatidylcholine(14:0/18:1(9Z)) | cytosol | - | PHATRDRAFT_20460 | -
LPCAT_MYRS_LNA_sn2_c: 2-lysophosphatidylcholine O-acyl transferase (14:0/18:2(9Z,12Z)) | 1-14:0-2-lysophosphatidylcholine + Linoleic coenzyme A => CoA + Phosphatidylcholine(14:0/18:2(9Z,12Z)) | cytosol | - | PHATRDRAFT_20460 | -
LPCAT_MYRS_ALNA_sn2_c: 2-lysophosphatidylcholine O-acyl transferase (14:0/18:3(9Z,12Z,15Z)) | 1-14:0-2-lysophosphatidylcholine + Alpha-Linolenoyl-CoA => CoA + Phosphatidylcholine(14:0/18:3(9Z,12Z,15Z)) | cytosol | - | PHATRDRAFT_20460 | -
LPCAT_MYRS_GLNA_sn2_c: 2-lysophosphatidylcholine O-acyl transferase (14:0/18:3(6Z,9Z,12Z)) | 1-14:0-2-lysophosphatidylcholine + Gamma-linolenoyl-CoA => CoA + Phosphatidylcholine(14:0/18:3(6Z,9Z,12Z)) | cytosol | - | PHATRDRAFT_20460 | -
LPCAT_MYRS_EPA_sn2_c: 2-lysophosphatidylcholine O-acyl transferase (14:0/20:5(5Z,8Z,11Z,14Z,17Z)) | 1-14:0-2-lysophosphatidylcholine + Timnodonyl coenzyme A => CoA + Phosphatidylcholine(14:0/20:5(5Z,8Z,11Z,14Z,17Z)) | cytosol | - | PHATRDRAFT_20460 | -
LPCAT_MYRS_DHA_sn2_c: 2-lysophosphatidylcholine O-acyl transferase (14:0/22:6(4Z,7Z,10Z,13Z,16Z,19Z)) | 1-14:0-2-lysophosphatidylcholine + Cervonyl coenzyme A => CoA + Phosphatidylcholine(14:0/22:6(4Z,7Z,10Z,13Z,16Z,19Z)) | cytosol | - | PHATRDRAFT_20460 | -
LPCAT_MYRS_ARA_sn2_c: 2-lysophosphatidylcholine O-acyl transferase (14:0/20:4(5Z,8Z,11Z,14Z)) | 1-14:0-2-lysophosphatidylcholine + C20:4-CoA => CoA + Phosphatidylcholine(14:0/20:4(5Z,8Z,11Z,14Z)) | cytosol | - | PHATRDRAFT_20460 | -
LPCAT_PALM_MYRS_sn2_c: 2-lysophosphatidylcholine O-acyl transferase (16:0/14:0) | 1-16:0-2-lysophosphatidylcholine + Tetradecanoyl-CoA (n-C14:0CoA) => CoA + Phosphatidylcholine(16:0/14:0) | cytosol | - | PHATRDRAFT_20460 | -
LPCAT_PALM_PALM_sn2_c: 2-lysophosphatidylcholine O-acyl transferase (16:0/16:0) | 1-16:0-2-lysophosphatidylcholine + Palmitoyl-CoA (n-C16:0CoA) => CoA + Phosphatidylcholine(16:0/16:0) | cytosol | - | PHATRDRAFT_20460 | -
LPCAT_PALM_HDE_sn2_c: 2-lysophosphatidylcholine O-acyl transferase (16:0/16:1(9Z)) | 1-16:0-2-lysophosphatidylcholine + Hexadecenoyl-CoA (n-C16:1CoA) => CoA + Phosphatidylcholine(16:0/16:1(9Z)) | cytosol | - | PHATRDRAFT_20460 | -
LPCAT_STC_ARA_sn2_c: 2-lysophosphatidylcholine O-acyl transferase (18:0/20:4(5Z,8Z,11Z,14Z)) | 1-18:0-2-lysophosphatidylcholine + C20:4-CoA => CoA + Phosphatidylcholine(18:0/20:4(5Z,8Z,11Z,14Z)) | cytosol | - | PHATRDRAFT_20460 | -
LPCAT_PALM_STC_sn2_c: 2-lysophosphatidylcholine O-acyl transferase (16:0/18:0) | 1-16:0-2-lysophosphatidylcholine + Octadecanoyl-coa => CoA + Phosphatidylcholine(16:0/18:0) | cytosol | - | PHATRDRAFT_20460 | -
LPCAT_PALM_OLE_sn2_c: 2-lysophosphatidylcholine O-acyl transferase (16:0/18:1(9Z)) | 1-16:0-2-lysophosphatidylcholine + Octadecenoyl-CoA (n-C18:1CoA) => CoA + Phosphatidylcholine(16:0/18:1(9Z)) | cytosol | - | PHATRDRAFT_20460 | -
CHOLK_m: Choline kinase | ATP + Choline => ADP + Choline phosphate + H+ | mitochondria | 2.7.1.32 | PHATRDRAFT_46453 | -
LPCAT_PALM_LNA_sn2_c: 2-lysophosphatidylcholine O-acyl transferase (16:0/18:2(9Z,12Z)) | 1-16:0-2-lysophosphatidylcholine + Linoleic coenzyme A => CoA + Phosphatidylcholine(16:0/18:2(9Z,12Z)) | cytosol | - | PHATRDRAFT_20460 | -
LPCAT_PALM_ALNA_sn2_c: 2-lysophosphatidylcholine O-acyl transferase (16:0/18:3(9Z,12Z,15Z)) | 1-16:0-2-lysophosphatidylcholine + Alpha-Linolenoyl-CoA => CoA + Phosphatidylcholine(16:0/18:3(9Z,12Z,15Z)) | cytosol | - | PHATRDRAFT_20460 | -
LPCAT_PALM_GLNA_sn2_c: 2-lysophosphatidylcholine O-acyl transferase (16:0/18:3(6Z,9Z,12Z)) | 1-16:0-2-lysophosphatidylcholine + Gamma-linolenoyl-CoA => CoA + Phosphatidylcholine(16:0/18:3(6Z,9Z,12Z)) | cytosol | - | PHATRDRAFT_20460 | -
LPCAT_PALM_EPA_sn2_c: 2-lysophosphatidylcholine O-acyl transferase (16:0/20:5(5Z,8Z,11Z,14Z,17Z)) | 1-16:0-2-lysophosphatidylcholine + Timnodonyl coenzyme A => CoA + Phosphatidylcholine(16:0/20:5(5Z,8Z,11Z,14Z,17Z)) | cytosol | - | PHATRDRAFT_20460 | -
LPCAT_PALM_DHA_sn2_c: 2-lysophosphatidylcholine O-acyl transferase (16:0/22:6(4Z,7Z,10Z,13Z,16Z,19Z)) | 1-16:0-2-lysophosphatidylcholine + Cervonyl coenzyme A => CoA + Phosphatidylcholine(16:0/22:6(4Z,7Z,10Z,13Z,16Z,19Z)) | cytosol | - | PHATRDRAFT_20460 | -
LPCAT_PALM_ARA_sn2_c: 2-lysophosphatidylcholine O-acyl transferase (16:0/20:4(5Z,8Z,11Z,14Z)) | 1-16:0-2-lysophosphatidylcholine + C20:4-CoA => CoA + Phosphatidylcholine(16:0/20:4(5Z,8Z,11Z,14Z)) | cytosol | - | PHATRDRAFT_20460 | -
LPCAT_LNA_MYRS_sn2_c: 2-lysophosphatidylcholine O-acyl transferase (18:2(9Z,12Z)/14:0) | 1-18:2(9Z,12Z)-2-lysophosphatidylcholine + Tetradecanoyl-CoA (n-C14:0CoA) => CoA + Phosphatidylcholine(18:2(9Z,12Z)/14:0) | cytosol | - | PHATRDRAFT_20460 | -
LPCAT_LNA_PALM_sn2_c: 2-lysophosphatidylcholine O-acyl transferase (18:2(9Z,12Z)/16:0) | 1-18:2(9Z,12Z)-2-lysophosphatidylcholine + Palmitoyl-CoA (n-C16:0CoA) => CoA + Phosphatidylcholine(18:2(9Z,12Z)/16:0) | cytosol | - | PHATRDRAFT_20460 | -
LPCAT_LNA_HDE_sn2_c: 2-lysophosphatidylcholine O-acyl transferase (18:2(9Z,12Z)/16:1(9Z)) | 1-18:2(9Z,12Z)-2-lysophosphatidylcholine + Hexadecenoyl-CoA (n-C16:1CoA) => CoA + Phosphatidylcholine(18:2(9Z,12Z)/16:1(9Z)) | cytosol | - | PHATRDRAFT_20460 | -
LPCAT_LNA_STC_sn2_c: 2-lysophosphatidylcholine O-acyl transferase (18:2(9Z,12Z)/18:0) | 1-18:2(9Z,12Z)-2-lysophosphatidylcholine + Octadecanoyl-coa => CoA + Phosphatidylcholine(18:2(9Z,12Z)/18:0) | cytosol | - | PHATRDRAFT_20460 | -
LPCAT_LNA_OLE_sn2_c: 2-lysophosphatidylcholine O-acyl transferase (18:2(9Z,12Z)/18:1(9Z)) | 1-18:2(9Z,12Z)-2-lysophosphatidylcholine + Octadecenoyl-CoA (n-C18:1CoA) => CoA + Phosphatidylcholine(18:2(9Z,12Z)/18:1(9Z)) | cytosol | - | PHATRDRAFT_20460 | -
LPCAT_LNA_LNA_sn2_c: 2-lysophosphatidylcholine O-acyl transferase (18:2(9Z,12Z)/18:2(9Z,12Z)) | 1-18:2(9Z,12Z)-2-lysophosphatidylcholine + Linoleic coenzyme A => CoA + Phosphatidylcholine(18:2(9Z,12Z)/18:2(9Z,12Z)) | cytosol | - | PHATRDRAFT_20460 | -
LPCAT_HDE_MYRS_sn2_c: 2-lysophosphatidylcholine O-acyl transferase (16:1(9Z)/14:0) | 1-16:1(9Z)-2-lysophosphatidylcholine + Tetradecanoyl-CoA (n-C14:0CoA) => CoA + Phosphatidylcholine(16:1(9Z)/14:0) | cytosol | - | PHATRDRAFT_20460 | -
LPCAT_HDE_PALM_sn2_c: 2-lysophosphatidylcholine O-acyl transferase (16:1(9Z)/16:0) | 1-16:1(9Z)-2-lysophosphatidylcholine + Palmitoyl-CoA (n-C16:0CoA) => CoA + Phosphatidylcholine(16:1(9Z)/16:0) | cytosol | - | PHATRDRAFT_20460 | -
LPCAT_LNA_ALNA_sn2_c: 2-lysophosphatidylcholine O-acyl transferase (18:2(9Z,12Z)/18:3(9Z,12Z,15Z)) | 1-18:2(9Z,12Z)-2-lysophosphatidylcholine + Alpha-Linolenoyl-CoA => CoA + Phosphatidylcholine(18:2(9Z,12Z)/18:3(9Z,12Z,15Z)) | cytosol | - | PHATRDRAFT_20460 | -
LPCAT_HDE_HDE_sn2_c: 2-lysophosphatidylcholine O-acyl transferase (16:1(9Z)/16:1(9Z)) | 1-16:1(9Z)-2-lysophosphatidylcholine + Hexadecenoyl-CoA (n-C16:1CoA) => CoA + Phosphatidylcholine(16:1(9Z)/16:1(9Z)) | cytosol | - | PHATRDRAFT_20460 | -
LPCAT_LNA_GLNA_sn2_c: 2-lysophosphatidylcholine O-acyl transferase (18:2(9Z,12Z)/18:3(6Z,9Z,12Z)) | 1-18:2(9Z,12Z)-2-lysophosphatidylcholine + Gamma-linolenoyl-CoA => CoA + Phosphatidylcholine(18:2(9Z,12Z)/18:3(6Z,9Z,12Z)) | cytosol | - | PHATRDRAFT_20460 | -
LPCAT_LNA_EPA_sn2_c: 2-lysophosphatidylcholine O-acyl transferase (18:2(9Z,12Z)/20:5(5Z,8Z,11Z,14Z,17Z)) | 1-18:2(9Z,12Z)-2-lysophosphatidylcholine + Timnodonyl coenzyme A => CoA + Phosphatidylcholine(18:2(9Z,12Z)/20:5(5Z,8Z,11Z,14Z,17Z)) | cytosol | - | PHATRDRAFT_20460 | -
LPCAT_LNA_DHA_sn2_c: 2-lysophosphatidylcholine O-acyl transferase (18:2(9Z,12Z)/22:6(4Z,7Z,10Z,13Z,16Z,19Z)) | 1-18:2(9Z,12Z)-2-lysophosphatidylcholine + Cervonyl coenzyme A => CoA + Phosphatidylcholine(18:2(9Z,12Z)/22:6(4Z,7Z,10Z,13Z,16Z,19Z)) | cytosol | - | PHATRDRAFT_20460 | -
LPCAT_LNA_ARA_sn2_c: 2-lysophosphatidylcholine O-acyl transferase (18:2(9Z,12Z)/20:4(5Z,8Z,11Z,14Z)) | 1-18:2(9Z,12Z)-2-lysophosphatidylcholine + C20:4-CoA => CoA + Phosphatidylcholine(18:2(9Z,12Z)/20:4(5Z,8Z,11Z,14Z)) | cytosol | - | PHATRDRAFT_20460 | -
LPCAT_HDE_STC_sn2_c: 2-lysophosphatidylcholine O-acyl transferase (16:1(9Z)/18:0) | 1-16:1(9Z)-2-lysophosphatidylcholine + Octadecanoyl-coa => CoA + Phosphatidylcholine(16:1(9Z)/18:0) | cytosol | - | PHATRDRAFT_20460 | -
LPCAT_HDE_OLE_sn2_c: 2-lysophosphatidylcholine O-acyl transferase (16:1(9Z)/18:1(9Z)) | 1-16:1(9Z)-2-lysophosphatidylcholine + Octadecenoyl-CoA (n-C18:1CoA) => CoA + Phosphatidylcholine(16:1(9Z)/18:1(9Z)) | cytosol | - | PHATRDRAFT_20460 | -
LPCAT_HDE_LNA_sn2_c: 2-lysophosphatidylcholine O-acyl transferase (16:1(9Z)/18:2(9Z,12Z)) | 1-16:1(9Z)-2-lysophosphatidylcholine + Linoleic coenzyme A => CoA + Phosphatidylcholine(16:1(9Z)/18:2(9Z,12Z)) | cytosol | - | PHATRDRAFT_20460 | -
LPCAT_HDE_ALNA_sn2_c: 2-lysophosphatidylcholine O-acyl transferase (16:1(9Z)/18:3(9Z,12Z,15Z)) | 1-16:1(9Z)-2-lysophosphatidylcholine + Alpha-Linolenoyl-CoA => CoA + Phosphatidylcholine(16:1(9Z)/18:3(9Z,12Z,15Z)) | cytosol | - | PHATRDRAFT_20460 | -
LPCAT_HDE_GLNA_sn2_c: 2-lysophosphatidylcholine O-acyl transferase (16:1(9Z)/18:3(6Z,9Z,12Z)) | 1-16:1(9Z)-2-lysophosphatidylcholine + Gamma-linolenoyl-CoA => CoA + Phosphatidylcholine(16:1(9Z)/18:3(6Z,9Z,12Z)) | cytosol | - | PHATRDRAFT_20460 | -
LPCAT_OLE_MYRS_sn2_c: 2-lysophosphatidylcholine O-acyl transferase (18:1(9Z)/14:0) | 1-18:1(9Z)-2-lysophosphatidylcholine + Tetradecanoyl-CoA (n-C14:0CoA) => CoA + Phosphatidylcholine(18:1(9Z)/14:0) | cytosol | - | PHATRDRAFT_20460 | -
LPCAT_OLE_PALM_sn2_c: 2-lysophosphatidylcholine O-acyl transferase (18:1(9Z)/16:0) | 1-18:1(9Z)-2-lysophosphatidylcholine + Palmitoyl-CoA (n-C16:0CoA) => CoA + Phosphatidylcholine(18:1(9Z)/16:0) | cytosol | - | PHATRDRAFT_20460 | -
LPCAT_OLE_HDE_sn2_c: 2-lysophosphatidylcholine O-acyl transferase (18:1(9Z)/16:1(9Z)) | 1-18:1(9Z)-2-lysophosphatidylcholine + Hexadecenoyl-CoA (n-C16:1CoA) => CoA + Phosphatidylcholine(18:1(9Z)/16:1(9Z)) | cytosol | - | PHATRDRAFT_20460 | -
LPCAT_OLE_STC_sn2_c: 2-lysophosphatidylcholine O-acyl transferase (18:1(9Z)/18:0) | 1-18:1(9Z)-2-lysophosphatidylcholine + Octadecanoyl-coa => CoA + Phosphatidylcholine(18:1(9Z)/18:0) | cytosol | - | PHATRDRAFT_20460 | -
LPCAT_OLE_OLE_sn2_c: 2-lysophosphatidylcholine O-acyl transferase (18:1(9Z)/18:1(9Z)) | 1-18:1(9Z)-2-lysophosphatidylcholine + Octadecenoyl-CoA (n-C18:1CoA) => CoA + Phosphatidylcholine(18:1(9Z)/18:1(9Z)) | cytosol | - | PHATRDRAFT_20460 | -
LPCAT_OLE_LNA_sn2_c: 2-lysophosphatidylcholine O-acyl transferase (18:1(9Z)/18:2(9Z,12Z)) | 1-18:1(9Z)-2-lysophosphatidylcholine + Linoleic coenzyme A => CoA + Phosphatidylcholine(18:1(9Z)/18:2(9Z,12Z)) | cytosol | - | PHATRDRAFT_20460 | -
LPCAT_HDE_EPA_sn2_c: 2-lysophosphatidylcholine O-acyl transferase (16:1(9Z)/20:5(5Z,8Z,11Z,14Z,17Z)) | 1-16:1(9Z)-2-lysophosphatidylcholine + Timnodonyl coenzyme A => CoA + Phosphatidylcholine(16:1(9Z)/20:5(5Z,8Z,11Z,14Z,17Z)) | cytosol | - | PHATRDRAFT_20460 | -
LPCAT_HDE_DHA_sn2_c: 2-lysophosphatidylcholine O-acyl transferase (16:1(9Z)/22:6(4Z,7Z,10Z,13Z,16Z,19Z)) | 1-16:1(9Z)-2-lysophosphatidylcholine + Cervonyl coenzyme A => CoA + Phosphatidylcholine(16:1(9Z)/22:6(4Z,7Z,10Z,13Z,16Z,19Z)) | cytosol | - | PHATRDRAFT_20460 | -
LPCAT_HDE_ARA_sn2_c: 2-lysophosphatidylcholine O-acyl transferase (16:1(9Z)/20:4(5Z,8Z,11Z,14Z)) | 1-16:1(9Z)-2-lysophosphatidylcholine + C20:4-CoA => CoA + Phosphatidylcholine(16:1(9Z)/20:4(5Z,8Z,11Z,14Z)) | cytosol | - | PHATRDRAFT_20460 | -
LPCAT_STC_MYRS_sn2_c: 2-lysophosphatidylcholine O-acyl transferase (18:0/14:0) | 1-18:0-2-lysophosphatidylcholine + Tetradecanoyl-CoA (n-C14:0CoA) => CoA + Phosphatidylcholine(18:0/14:0) | cytosol | - | PHATRDRAFT_20460 | -
LPCAT_STC_PALM_sn2_c: 2-lysophosphatidylcholine O-acyl transferase (18:0/16:0) | 1-18:0-2-lysophosphatidylcholine + Palmitoyl-CoA (n-C16:0CoA) => CoA + Phosphatidylcholine(18:0/16:0) | cytosol | - | PHATRDRAFT_20460 | -
LPCAT_STC_HDE_sn2_c: 2-lysophosphatidylcholine O-acyl transferase (18:0/16:1(9Z)) | 1-18:0-2-lysophosphatidylcholine + Hexadecenoyl-CoA (n-C16:1CoA) => CoA + Phosphatidylcholine(18:0/16:1(9Z)) | cytosol | - | PHATRDRAFT_20460 | -
LPCAT_OLE_ALNA_sn2_c: 2-lysophosphatidylcholine O-acyl transferase (18:1(9Z)/18:3(9Z,12Z,15Z)) | 1-18:1(9Z)-2-lysophosphatidylcholine + Alpha-Linolenoyl-CoA => CoA + Phosphatidylcholine(18:1(9Z)/18:3(9Z,12Z,15Z)) | cytosol | - | PHATRDRAFT_20460 | -
LPCAT_OLE_GLNA_sn2_c: 2-lysophosphatidylcholine O-acyl transferase (18:1(9Z)/18:3(6Z,9Z,12Z)) | 1-18:1(9Z)-2-lysophosphatidylcholine + Gamma-linolenoyl-CoA => CoA + Phosphatidylcholine(18:1(9Z)/18:3(6Z,9Z,12Z)) | cytosol | - | PHATRDRAFT_20460 | -
LPCAT_OLE_EPA_sn2_c: 2-lysophosphatidylcholine O-acyl transferase (18:1(9Z)/20:5(5Z,8Z,11Z,14Z,17Z)) | 1-18:1(9Z)-2-lysophosphatidylcholine + Timnodonyl coenzyme A => CoA + Phosphatidylcholine(18:1(9Z)/20:5(5Z,8Z,11Z,14Z,17Z)) | cytosol | - | PHATRDRAFT_20460 | -
LPCAT_OLE_DHA_sn2_c: 2-lysophosphatidylcholine O-acyl transferase (18:1(9Z)/22:6(4Z,7Z,10Z,13Z,16Z,19Z)) | 1-18:1(9Z)-2-lysophosphatidylcholine + Cervonyl coenzyme A => CoA + Phosphatidylcholine(18:1(9Z)/22:6(4Z,7Z,10Z,13Z,16Z,19Z)) | cytosol | - | PHATRDRAFT_20460 | -
LPCAT_STC_STC_sn2_c: 2-lysophosphatidylcholine O-acyl transferase (18:0/18:0) | 1-18:0-2-lysophosphatidylcholine + Octadecanoyl-coa => CoA + Phosphatidylcholine(18:0/18:0) | cytosol | - | PHATRDRAFT_20460 | -
LPCAT_STC_OLE_sn2_c: 2-lysophosphatidylcholine O-acyl transferase (18:0/18:1(9Z)) | 1-18:0-2-lysophosphatidylcholine + Octadecenoyl-CoA (n-C18:1CoA) => CoA + Phosphatidylcholine(18:0/18:1(9Z)) | cytosol | - | PHATRDRAFT_20460 | -
LPCAT_STC_LNA_sn2_c: 2-lysophosphatidylcholine O-acyl transferase (18:0/18:2(9Z,12Z)) | 1-18:0-2-lysophosphatidylcholine + Linoleic coenzyme A => CoA + Phosphatidylcholine(18:0/18:2(9Z,12Z)) | cytosol | - | PHATRDRAFT_20460 | -
LPCAT_OLE_ARA_sn2_c: 2-lysophosphatidylcholine O-acyl transferase (18:1(9Z)/20:4(5Z,8Z,11Z,14Z)) | 1-18:1(9Z)-2-lysophosphatidylcholine + C20:4-CoA => CoA + Phosphatidylcholine(18:1(9Z)/20:4(5Z,8Z,11Z,14Z)) | cytosol | - | PHATRDRAFT_20460 | -
LPCAT_EPA_MYRS_sn2_c: 2-lysophosphatidylcholine O-acyl transferase (20:5(5Z,8Z,11Z,14Z,17Z)/14:0) | 1-20:5(5Z,8Z,11Z,14Z,17Z)-2-lysophosphatidylcholine + Tetradecanoyl-CoA (n-C14:0CoA) => CoA + Phosphatidylcholine(20:5(5Z,8Z,11Z,14Z,17Z)/14:0) | cytosol | - | PHATRDRAFT_20460 | -
LPCAT_STC_ALNA_sn2_c: 2-lysophosphatidylcholine O-acyl transferase (18:0/18:3(9Z,12Z,15Z)) | 1-18:0-2-lysophosphatidylcholine + Alpha-Linolenoyl-CoA => CoA + Phosphatidylcholine(18:0/18:3(9Z,12Z,15Z)) | cytosol | - | PHATRDRAFT_20460 | -
LPCAT_EPA_PALM_sn2_c: 2-lysophosphatidylcholine O-acyl transferase (20:5(5Z,8Z,11Z,14Z,17Z)/16:0) | 1-20:5(5Z,8Z,11Z,14Z,17Z)-2-lysophosphatidylcholine + Palmitoyl-CoA (n-C16:0CoA) => CoA + Phosphatidylcholine(20:5(5Z,8Z,11Z,14Z,17Z)/16:0) | cytosol | - | PHATRDRAFT_20460 | -
LPCAT_STC_GLNA_sn2_c: 2-lysophosphatidylcholine O-acyl transferase (18:0/18:3(6Z,9Z,12Z)) | 1-18:0-2-lysophosphatidylcholine + Gamma-linolenoyl-CoA => CoA + Phosphatidylcholine(18:0/18:3(6Z,9Z,12Z)) | cytosol | - | PHATRDRAFT_20460 | -
LPCAT_STC_EPA_sn2_c: 2-lysophosphatidylcholine O-acyl transferase (18:0/20:5(5Z,8Z,11Z,14Z,17Z)) | 1-18:0-2-lysophosphatidylcholine + Timnodonyl coenzyme A => CoA + Phosphatidylcholine(18:0/20:5(5Z,8Z,11Z,14Z,17Z)) | cytosol | - | PHATRDRAFT_20460 | -
LPCAT_EPA_HDE_sn2_c: 2-lysophosphatidylcholine O-acyl transferase (20:5(5Z,8Z,11Z,14Z,17Z)/16:1(9Z)) | 1-20:5(5Z,8Z,11Z,14Z,17Z)-2-lysophosphatidylcholine + Hexadecenoyl-CoA (n-C16:1CoA) => CoA + Phosphatidylcholine(20:5(5Z,8Z,11Z,14Z,17Z)/16:1(9Z)) | cytosol | - | PHATRDRAFT_20460 | -
LPCAT_EPA_STC_sn2_c: 2-lysophosphatidylcholine O-acyl transferase (20:5(5Z,8Z,11Z,14Z,17Z)/18:0) | 1-20:5(5Z,8Z,11Z,14Z,17Z)-2-lysophosphatidylcholine + Octadecanoyl-coa => CoA + Phosphatidylcholine(20:5(5Z,8Z,11Z,14Z,17Z)/18:0) | cytosol | - | PHATRDRAFT_20460 | -
LPCAT_EPA_OLE_sn2_c: 2-lysophosphatidylcholine O-acyl transferase (20:5(5Z,8Z,11Z,14Z,17Z)/18:1(9Z)) | 1-20:5(5Z,8Z,11Z,14Z,17Z)-2-lysophosphatidylcholine + Octadecenoyl-CoA (n-C18:1CoA) => CoA + Phosphatidylcholine(20:5(5Z,8Z,11Z,14Z,17Z)/18:1(9Z)) | cytosol | - | PHATRDRAFT_20460 | -
LPCAT_EPA_LNA_sn2_c: 2-lysophosphatidylcholine O-acyl transferase (20:5(5Z,8Z,11Z,14Z,17Z)/18:2(9Z,12Z)) | 1-20:5(5Z,8Z,11Z,14Z,17Z)-2-lysophosphatidylcholine + Linoleic coenzyme A => CoA + Phosphatidylcholine(20:5(5Z,8Z,11Z,14Z,17Z)/18:2(9Z,12Z)) | cytosol | - | PHATRDRAFT_20460 | -
LPCAT_EPA_ALNA_sn2_c: 2-lysophosphatidylcholine O-acyl transferase (20:5(5Z,8Z,11Z,14Z,17Z)/18:3(9Z,12Z,15Z)) | 1-20:5(5Z,8Z,11Z,14Z,17Z)-2-lysophosphatidylcholine + Alpha-Linolenoyl-CoA => CoA + Phosphatidylcholine(20:5(5Z,8Z,11Z,14Z,17Z)/18:3(9Z,12Z,15Z)) | cytosol | - | PHATRDRAFT_20460 | -
LPCAT_EPA_GLNA_sn2_c: 2-lysophosphatidylcholine O-acyl transferase (20:5(5Z,8Z,11Z,14Z,17Z)/18:3(6Z,9Z,12Z)) | 1-20:5(5Z,8Z,11Z,14Z,17Z)-2-lysophosphatidylcholine + Gamma-linolenoyl-CoA => CoA + Phosphatidylcholine(20:5(5Z,8Z,11Z,14Z,17Z)/18:3(6Z,9Z,12Z)) | cytosol | - | PHATRDRAFT_20460 | -
LPCAT_EPA_EPA_sn2_c: 2-lysophosphatidylcholine O-acyl transferase (20:5(5Z,8Z,11Z,14Z,17Z)/20:5(5Z,8Z,11Z,14Z,17Z)) | 1-20:5(5Z,8Z,11Z,14Z,17Z)-2-lysophosphatidylcholine + Timnodonyl coenzyme A => CoA + Phosphatidylcholine(20:5(5Z,8Z,11Z,14Z,17Z)/20:5(5Z,8Z,11Z,14Z,17Z)) | cytosol | - | PHATRDRAFT_20460 | -
LPEAT_PALM_HDE_sn2_c: 2-lysophosphatidylethanolamine O-acyl transferase (16:0/16:1(9Z)) | 1-Acyl-sn-glycero-3-phosphoethanolamine (n-C16:0) + Hexadecenoyl-CoA (n-C16:1CoA) => CoA + Phosphatidylethanolamine(16:0/16:1(9Z)) | cytosol | - | PHATRDRAFT_20460 | -
LPEAT_PALM_STC_sn2_c: 2-lysophosphatidylethanolamine O-acyl transferase (16:0/18:0) | 1-Acyl-sn-glycero-3-phosphoethanolamine (n-C16:0) + Octadecanoyl-coa => CoA + Phosphatidylethanolamine(16:0/18:0) | cytosol | - | PHATRDRAFT_20460 | -
LPEAT_PALM_OLE_sn2_c: 2-lysophosphatidylethanolamine O-acyl transferase (16:0/18:1(9Z)) | 1-Acyl-sn-glycero-3-phosphoethanolamine (n-C16:0) + Octadecenoyl-CoA (n-C18:1CoA) => CoA + Phosphatidylethanolamine(16:0/18:1(9Z)) | cytosol | - | PHATRDRAFT_20460 | -
LPEAT_PALM_LNA_sn2_c: 2-lysophosphatidylethanolamine O-acyl transferase (16:0/18:2(9Z,12Z)) | 1-Acyl-sn-glycero-3-phosphoethanolamine (n-C16:0) + Linoleic coenzyme A => CoA + Phosphatidylethanolamine(16:0/18:2(9Z,12Z)) | cytosol | - | PHATRDRAFT_20460 | -
LPEAT_PALM_ALNA_sn2_c: 2-lysophosphatidylethanolamine O-acyl transferase (16:0/18:3(9Z,12Z,15Z)) | 1-Acyl-sn-glycero-3-phosphoethanolamine (n-C16:0) + Alpha-Linolenoyl-CoA => CoA + Phosphatidylethanolamine(16:0/18:3(9Z,12Z,15Z)) | cytosol | - | PHATRDRAFT_20460 | -
LPCAT_EPA_DHA_sn2_c: 2-lysophosphatidylcholine O-acyl transferase (20:5(5Z,8Z,11Z,14Z,17Z)/22:6(4Z,7Z,10Z,13Z,16Z,19Z)) | 1-20:5(5Z,8Z,11Z,14Z,17Z)-2-lysophosphatidylcholine + Cervonyl coenzyme A => CoA + Phosphatidylcholine(20:5(5Z,8Z,11Z,14Z,17Z)/22:6(4Z,7Z,10Z,13Z,16Z,19Z)) | cytosol | - | PHATRDRAFT_20460 | -
LPCAT_EPA_ARA_sn2_c: 2-lysophosphatidylcholine O-acyl transferase (20:5(5Z,8Z,11Z,14Z,17Z)/20:4(5Z,8Z,11Z,14Z)) | 1-20:5(5Z,8Z,11Z,14Z,17Z)-2-lysophosphatidylcholine + C20:4-CoA => CoA + Phosphatidylcholine(20:5(5Z,8Z,11Z,14Z,17Z)/20:4(5Z,8Z,11Z,14Z)) | cytosol | - | PHATRDRAFT_20460 | -
LPCAT_DHA_MYRS_sn2_c: 2-lysophosphatidylcholine O-acyl transferase (22:6(4Z,7Z,10Z,13Z,16Z,19Z)/14:0) | 1-22:6(4Z,7Z,10Z,13Z,16Z,19Z)-2-lysophosphatidylcholine + Tetradecanoyl-CoA (n-C14:0CoA) => CoA + Phosphatidylcholine(22:6(4Z,7Z,10Z,13Z,16Z,19Z)/14:0) | cytosol | - | PHATRDRAFT_20460 | -
LPEAT_PALM_GLNA_sn2_c: 2-lysophosphatidylethanolamine O-acyl transferase (16:0/18:3(6Z,9Z,12Z)) | 1-Acyl-sn-glycero-3-phosphoethanolamine (n-C16:0) + Gamma-linolenoyl-CoA => CoA + Phosphatidylethanolamine(16:0/18:3(6Z,9Z,12Z)) | cytosol | - | PHATRDRAFT_20460 | -